6-phosphofructokinase complex
Organism: Saccharomyces cerevisiae S288C
Source: CYC2008 curated catalogue

Subunits:
PFK1
PFK2

Method: Reconstituted Complex
References: PMID 9559541